ECI2: innate immunity interactions
Curated in InnateDB. Organism: Homo sapiens.

- APP interacts with ECI2 (physical association). protein array, PMID 21832049